L-tryptophan biosynthesis in Sulfurimonas denitrificans (strain ATCC 33889 / DSM 1251) (Thiomicrospira denitrificans (strain ATCC 33889 / DSM 1251))

Class: Amino-acid biosynthesis

Sub-pathway: L-tryptophan from chorismate
Step 4 of 5: Indole-3-glycerol phosphate synthase, gene trpC (Suden_0731), UniProt Q30SM1, EC 4.1.1.48
  1-(2-carboxyphenylamino)-1-deoxy-D-ribulose 5-phosphate + H(+) = (1S,2R)-1-C-(indol-3-yl)glycerol 3-phosphate + CO2 + H2O [RHEA:23476]
  Evidence for the pathway: by sequence model
